Text mining of the figure suggests these Homo sapiens genes: TIRAP, MYD88, SYK, BTK, BLNK, MYC, PTEN, IRAK4, IRAK1, CARD11, BCL10, TRAF6, ID3, TAB1, TAB2, CCND3, MDM2, MTOR, BRAF, ECD, CD79A

Caption: Disease-specific mutations in B-cell lymphoid neoplasms. V-raf murine sarcoma viral oncogene homolog B (BRAF) is a serine/threonine protein kinase that mediates the MAPK pathway. B-cell receptor signaling triggers activation of BRAF. Activated BRAF phosphorylates MEKs, which, in turn, leads to activation of ERKs. The V600E BRAF mutant in hairy cell leukemia possesses constitutive kinase activity, resulting in overactivation of downstream targets. Myeloid differentiation primary-response gene 88 (MYD88) is an adaptor protein that plays an essential role in signaling by the Toll-like receptors (TLRs) and interleukin-1 receptor (IL-1R). On cell stimulation, MYD88 is directly recruited to the Toll/IL-1R (TIR) domain in TLRs/IL-1R, binds to Bruton tyrosine kinase (BTK) and acts to recruit IL-1R-associated protein kinases. This leads to activation of the nuclear factor-κB (NF-κB) signaling. The L265P MYD88 mutant in Waldenström macroglobulinemia contributes to constitutive activation of the NF-κB signaling by preferential binding to BTK. Inhibitor of DNA binding (ID3) is a member of the Id helix–loop–helix proteins, which lack a DNA-binding region and function as dominant negative antagonists of basic helix–loop–helix transcription factors, including transcription factor 3 (TCF3). TCF3 plays a role in germinal center B-cell development and promotes cell growth by activating the B-cell receptor signaling pathway, phosphatidylinositol 3-kinase (PI3K) signaling pathway, and positive cell cycle regulator cyclin D3 (CCND3). Gain-of-function mutations in TCF3 and loss-of-function mutations in ID3, the negative regulator of TCF3, in Burkitt lymphoma enhance the TCF3 pathway. NOTCH2 is a single transmembrane receptor. Following NOTCH ligand binding, NOTCH receptor is cleaved in the transmembrane region, resulting in the release of the intracellular domain (ICD) from the plasma membrane. Then ICD is translocated to the nucleus, and activates the transcription of target genes. This signal is terminated by phosphorylation (P) of the proline, glutamate, serine, and threonine (PEST) domain of the ICD, followed by proteasomal degradation. NOTCH2 mutants in splenic marginal zone lymphoma lack the degradation signals in the PEST domain and act in a gain-of-function manner. AKT, v-akt murine thymoma viral oncogene homolog; BCL10, B-cell lymphoma 10; BLNK, B-cell linker; CARD11, caspase recruitment domain family, member 11; ECD, extracellular domain; IKK, IκB kinase; IRAK, I interleukin-1 receptor-associated kinase; MALT1, mucosa associated lymphoid tissue lymphoma translocation gene 1; MAML1, mastermind-like 1; MDM2, MDM2 oncogene, E3 ubiquitin protein ligase; mTOR, mammalian target of rapamycin; MZB, marginal zone B cell; PLCγ, phospholipase C, gamma; PTEN, phosphatase and tensin homolog; RAS, rat sarcoma viral oncogene homolog; RASGRP, RAS guanyl releasing protein; RBPJk, recombination signal binding protein for immunoglobulin kappa J region; SFK, Src family kinases; SHP1, Src homology region 2 domain-containing phosphatase-1; SYK, spleen tyrosine kinase; TAB, TAK1 binding protein; TAK, TGF beta-activated kinase; TIRAP, TIR adaptor protein; TRAF6, TNF receptor-associated factor 6; Ub, ubiquitin.
Paper: Disease-specific mutations in mature lymphoid neoplasms: Recent advances. Mamiko Sakata-Yanagimoto, et al. Cancer Sci. 2014 Jun;105(6):623-629. PMC4317900, F1
Pathway figure: Disease-specific mutations in B-cell lymphoid neoplasms
